argR regulon
Escherichia coli str. K-12 substr. MG1655, Abasy Atlas

Regulator gene: b3237, DNA-binding transcriptional dual regulator ArgR

Activated targets (5):
- astA (b1747), arginine succinyltransferase: strong evidence
- astB (b1745), N-succinylarginine dihydrolase: strong evidence
- astC (b1748), succinylornithine transaminase: strong evidence
- astD (b1746), aldehyde dehydrogenase: strong evidence
- astE (b1744), succinylglutamate desuccinylase: strong evidence

Repressed targets (33):
- artQ (b0862), L-arginine ABC transporter - membrane subunit: strong evidence
- artP (b0864), L-arginine ABC transporter - ATP binding subunit: strong evidence
- argE (b3957), ArgE: strong evidence
- rpsO (b3165), 30S ribosomal subunit protein S15: strong evidence
- hisJ (b2309), histidine ABC transporter - periplasmic binding protein: strong evidence
- hisP (b2306), lysine / arginine / ornithine ABC transporter / histidine ABC transporter - ATP binding subunit: strong evidence
- hisQ (b2308), lysine / arginine / ornithine ABC transporter / histidine ABC transporter - membrane subunit: strong evidence
- artI (b0863), periplasmic binding protein ArtI: strong evidence
- artJ (b0860), L-arginine ABC transporter - periplasmic binding protein: strong evidence
- artM (b0861), L-arginine ABC transporter - membrane subunit: strong evidence
- rbfA (b3167), 30S ribosome binding factor: strong evidence
- argC (b3958), N-acetylglutamylphosphate reductase: strong evidence
- hisM (b2307), lysine/arginine/ornithine ABC transporter / histidine ABC transporter - membrane subunit: strong evidence
- argG (b3172), ArgG: strong evidence
- lysO, L-lysine/thialysine exporter: strong evidence
- pnp (b3164), polynucleotide phosphorylase monomer: strong evidence
- infB (b3168), protein chain initiation factor IF2: strong evidence
- b3171, tRNA-Met: strong evidence
- carA (b0032), carbamoyl phosphate synthetase, α chain: strong evidence
- rimP (b3170), ribosome maturation protein: strong evidence
- argR (b3237), ArgR: strong evidence
- nusA (b3169), transcription termination/antitermination L factor: strong evidence
- argH (b3960), argininosuccinate lyase: strong evidence
- argI (b4254), ArgI: strong evidence
- gltB (b3212), glutamate synthase, large subunit: strong evidence
- carB (b0033), carbamoyl phosphate synthetase, β chain: strong evidence
- argA (b2818), ArgA: strong evidence
- argB (b3959), acetylglutamate kinase monomer: strong evidence
- truB (b3166), tRNA pseudouridine 55 synthase: strong evidence
- argD (b3359), ArgD: strong evidence
- gltD (b3213), glutamate synthase, small subunit: strong evidence
- argF (b0273), ArgF: strong evidence
- gltF (b3214), periplasmic protein: strong evidence
